aloxistatin
Mus musculus, Comparative Toxicogenomics Database, MeSH C108192

Interactions in context:
- [aloxistatin co-treated with pepstatin] inhibits the reaction [Biological Factors deficiency results in increased degradation of MAP1LC3B protein modified form] (PMID 27635674)
- [aloxistatin co-treated with pepstatin] inhibits the reaction [Biological Factors deficiency results in increased lipidation of MAP1LC3B protein] (PMID 27635674)
- [aloxistatin co-treated with pepstatin] inhibits the reaction [Dronabinol results in increased degradation of MAP1LC3B protein modified form] (PMID 27635674)
- [aloxistatin co-treated with pepstatin] inhibits the reaction [Dronabinol results in increased lipidation of MAP1LC3B protein] (PMID 27635674)
- [aloxistatin co-treated with pepstatin] results in increased expression of MAP1LC3B protein (PMID 26483381)
- [aloxistatin co-treated with pepstatin] results in increased expression of SQSTM1 protein (PMID 26483381, 32773031)
- [Dronabinol co-treated with aloxistatin co-treated with pepstatin] results in increased expression of SQSTM1 protein (PMID 32773031)
- [HU 211 co-treated with aloxistatin co-treated with pepstatin] results in increased expression of SQSTM1 protein (PMID 32773031)

Effects on cell and tissue processes:
- [aloxistatin co-treated with pepstatin] results in increased negative regulation of lysosomal protein catabolic process, in Embryo, Mammalian, Fibroblasts, Lysosomes (PMID 26483381)
- [aloxistatin co-treated with pepstatin] inhibits the reaction [Biological Factors deficiency results in increased positive regulation of autophagy], in Embryo, Mammalian, Fibroblasts, Cell Line, Transformed (PMID 27635674)
- [aloxistatin co-treated with pepstatin] inhibits the reaction [Dronabinol results in increased positive regulation of autophagy], in Embryo, Mammalian, Fibroblasts, Cell Line, Transformed (PMID 27635674)
